Text mining of the figure suggests these Homo sapiens genes: TFPI, MSC, TF, C3, CS, CD9, MREG, CD46
Text mining of the figure suggests these Mus musculus genes: Loca1, Tfpi, Msc, Ps, C3, Ve, Cs, Cd9, Mreg, Cd46

Caption: Translational challenges with systemic and local cell delivery. (A-D) Therapeutic cell production / conditioning (e.g., 2D vs. 3D culture and cytokine priming) and the mode of cell delivery (e.g., systemic intravascular infusion vs. local injection) have a major impact on the cell product's immunogenic properties (shown in A), and consequent rapid triggering of innate and adaptive immune responses (shown in B,C), thus affecting its therapeutic efficacy, engraftment and tumorigenicity (shown in D). The MSC product's immunogenic properties are affected by numerous cell-bound and secreted immunoregulatory mediators (e.g., complement regulators, coagulation regulator TFPI, or regulators of the adaptive immune response, such as co-stimulatory molecule expression, sHLA-G and galectin-1). The cells can also exhibit a number of immunogenic features, such as procoagulant TF-expression, cellular stress signals (e.g., PS), and immunogenic antigens (e.g., allo, xeno, and blood groups). (B) The innate coagulation and complement cascade systems are two of the major effector arms of the instant blood-mediated inflammatory reaction (IBMIR) that can recognize blood-incompatible therapeutic cell features and thus trigger the detrimental thromboinflammation compromising cellular therapeutics. The innate immune cascade systems employ multiple sophisticated molecular sensors (e.g., FVII and FXII, or C1q and MBL, respectively), to recognize aberrant cell surface molecular features on infused therapeutic cells (e.g., TF and PS, respectively), which can trigger innate immune cascade activation and amplification by effector cells (e.g., platelets, PMNs, monocytes/macrophages, and T/B cells), potentially leading to adverse reactions (e.g., cell lysis, inflammation, sequestration and rejection). (C) Innate and adaptive effector cell modulation: triggering of IBMIR and therapeutic cell injury/disintegration promotes the release of various bioactive molecules, in itself and from dying MSCs, upon crosstalk with the responsive host immune system, such as activated clotting factors (e.g., thrombin), anaphylatoxins (C3a and C5a), opsonins (iC3b, and C3d/g), and MSC-derived constituents (e.g., microparticles, cytokines and growth factors) in a highly conditional manner, thus greatly amplifying the initial signal, leading to modulation of multiple effector cell types. This can result in alloimunization and consecutive cellular and humoral responses (e.g., T-cells and B-cells alloantibodies), but also in the induction and release of multiple immunoregulatory and regenerative cell types and mediators (e.g., Tregs, Mregs, TolDCs, MPs, and PMs). (D) A large fraction of the infused therapeutic cells is lost within the first hours to days of infusion due to the triggering of instant innate immune responses, which can be furthermore aggravated by triggering of adaptive immune responses in case of allogeneic cell products. Studies on MSC persistence in vivo have shown prolonged survival, dwell-time, and engraftment by alternative routes of delivery (e.g., local injection in conjunction with biomaterials), although long-term engraftment is very limited and ectopic tissue formation rarely reported. Currently, patient clinical responses are still sub-optimal for many MSC therapeutics leaving room for improvement in long-term survival. AT, antithrombin; FI-FXII / FIa-FXIIa; native and activated coagulation factors I-XII; TF / TFPI, tissue factor and tissue factor pathway inhibitor; C3/5-9, complement component 3 and 5 to 9; C3a/C5a, activation fragment a of complement component 3 and 5; C3b/iC3b/C3d(g), complement component 3 sequential degradation fragments b, inactivated fragment b and d(g); complement regulatory molecules: CD35, complement receptor 1, CD46/MCP, membrane cofactor protein; CD55/DAF, decay accelerating factor; CD59, protectin; FI and FH, complement factor I and H; PS, phosphatidyl-serine; MAC, membrane attack complex; and MHC-II, major histocompatibility complex class-II; sHLA-G, soluble human leukocyte antigen G; MPs and PMs, MSC and immune cell-derived micro-particles and paracrine mediators; Tregs, Mregs and TolDCs, immunogerulatory T-cells, myeloid cells, and tolerogenic dendritic cells.
Paper: Mesenchymal Stromal Cell Therapeutic Delivery: Translational Challenges to Clinical Application. Henry Caplan, et al. Front Immunol. 2019;10:1645. PMC6685059, F2
Pathway figure: Translational challenges with systemic and local cell delivery
